# UPF2 (UPF2 regulator of nonsense mediated mRNA decay)

Organism: Homo sapiens
Source: TRRUST v2
Content: regulatory links found by sentence-based text mining and checked by hand

Targets, direction not stated (1):
- UPF1 (UPF1 RNA helicase and ATPase): PMID 19095803
